Abcc4 (MGI:MGI:2443111)
Organism: Mus musculus
Type: Gene Ontology causal activity model

Annotated activities:
- Abcc4 acts causally upstream of or within cilium assembly [sequence orthology: PMID 25173977]
- Abcc4 acts causally upstream of or within xenobiotic transmembrane transport [author statement supported by traceable reference: PMID 12499391]
- Abcc4 acts causally upstream of or within prostaglandin secretion (primary input prostaglandin E2) [sequence orthology: PMID 25173977]
- Abcc4 has prostaglandin transmembrane transporter activity; primary input prostaglandin E2 [sequence orthology: PMID 25173977]
- Abcc4 has protein binding; input Snx27; occurs in metanephros [physical interaction: PMID 22411990]
- Abcc4 has protein binding; input Snx27; occurs in bone marrow [physical interaction: PMID 22411990]
Other statements:
- Abcc4 (located in membrane) [sequence orthology: GO_REF:0000008]
- Abcc4 (located in not cilium (part of inner medullary collecting duct)) [direct assay: PMID 25173977]
- Abcc4 (located in plasma membrane (part of inner medullary collecting duct)) [direct assay: PMID 25173977]
- Abcc4 (located in plasma membrane) [sequence orthology: PMID 25173977]
- Abcc4 (located in platelet dense granule membrane) [sequence orthology: GO_REF:0000008]